Pathway figure: Insights into new-onset autoimmune diseases after COVID-19 vaccination
Paper: Insights into new-onset autoimmune diseases after COVID-19 vaccination. Ming Guo, et al. Autoimmun Rev. 2023 Apr 17 ;22(7):103340-103340. PMC10108562, F1
Possible Homo sapiens genes, matched automatically to the figure's text: IL12A, IL12B, IL5, IL4, IL13, TLR1, TLR2, TLR3, TLR4, TLR5, TLR6, TLR7, TLR8, TLR9, TLR10, TLE4, IL15, IL2, CD8A, CD8B, CD4

Caption: Schematic illustration of mechanisms inducing autoimmune diseases following COVID-19 vaccination. A. Following vaccination, vaccine antigens can trigger an immune response in the body. However, due to the presence of a heptapeptide that is shared between the SARS-CoV-2 spike glycoprotein and human proteins, vaccine antigens may also attack human proteins with similar structures via the molecular mimicry pathway. B. Adjuvants in vaccines can act as ligands for pattern recognition receptors (PRRs), such as toll-like receptors (TLR), bind to them to mobilize innate immune cells and secrete massive cytokines, and induce an innate immune response. Additionally, adjuvants also enhance the induction of adaptive immune responses to vaccine antigens. Upon binding to T-cell receptors (TCRs), antigens activate naive T-cells, which differentiate into Th1 or Th2 cells under the influence of different cytokines. Th1 cells primarily stimulate cellular responses, including the production of cytotoxic T lymphocytes (CTLs) that can eliminate infected cells, while Th2 cells promote humoral responses, such as B-cell proliferation, differentiation, and secretion of neutralizing antibodies. C. During the innate immune response following vaccination, the immune system produces a large number of cytokines, which may induce autoimmunity through the bystander activation pathway. This includes the activation of bystander CD8+T cells primarily under the action of IL-15 and the activation of CD4+T cells primarily under the influence of IL-2. PRRs, pattern recognition receptors; TLR, Toll-like receptor; TCR, T cell receptor; CTL, Cytotoxic T lymphocyte.
